A human gene variant entry

Variations
  mutations; OmimVar: 606860

Networks
  Complement cascade (nt06513)
  Coagulation cascade (nt06514)

Diseases
  Complement regulatory protein defects (H00106)
  Hereditary angioedema (H01006)

The variant described above: SERPING1 mutation
KEGG variant 710v1, Homo sapiens
Type: Loss of function
Gene: SERPING1  serpin family G member 1

References
  Zahedi R et al. Unique C1 inhibitor dysfunction in a kindred without angioedema. II. Identification of an Ala443-->Val substitution and functional analysis of the recombinant mutant protein. J Clin Invest 95:1299-305 (1995) PMID:7883978
  Levi M et al. Hereditary angioedema: Linking complement regulation to the coagulation system. Res Pract Thromb Haemost 3:38-43 (2019) PMID:30656274
